MIBiG BGC0003310: Lariocidin, Lariocidin B

Organism: Paenibacillus sp. M2 (NCBI taxon 3341793)
Biosynthetic class: ribosomal, RiPP (RiPP type Lasso peptide)
Locus: CP169648.1, positions 6808000-6816779. Evidence linking the locus to the compound: Heterologous expression [doi:10.1038/s41586-025-08723-7]; Enzymatic assays [doi:10.1021/acsinfecdis.5c00885]
Annotation: completeness complete, quality questionable.

Compounds
Lariocidin: C81H139N29O22, 1870.0649 Da; SMILES N3[C@@]([H])(CO)C(=O)N[C@@]([H])(CCCCN)C(=O)N[C@@]([H])(CCCCN)C(=O)N[C@@]([H])(CO)C(=O)N[C@@]([H])(CCCCN)C(=O)N1[C@@]([H])(CCC1)C(=O)NCC(=O)N[C@@]([H])(CC(=O)3)C(=O)NCC(=O)N[C@@]([H])(CCCCN)C(=O)N[C@@]([H])(Cc1ccccc1)C(=O)NCC(=O)N[C@@]([H])(CCCNC(=N)N)C(=O)NCC(=O)N[C@@]([H])(C(C)C)C(=O)N[C@@]([H])(CCCCN)C(=O)N[C@@]([H])(CCCNC(=N)N)C(=O)NCC(=O)O; bioactivity: Cytotoxicity; structure evidence: MS/MS [doi:10.1038/s41586-025-08723-7]
Lariocidin B: C79H134N28O20, 1795.0329 Da; SMILES N3[C@@]([H])(CO)C(=O)N[C@@]([H])(CCCCN4)C(=O)N[C@@]([H])(CCCCN)C(=O)N[C@@]([H])(CO)C(=O)N[C@@]([H])(CCCCN)C(=O)N1[C@@]([H])(CCC1)C(=O)NCC(=O)N[C@@]([H])(CC(=O)3)C(=O)NCC(=O)N[C@@]([H])(CCCCN)C(=O)N[C@@]([H])(Cc1ccccc1)C(=O)NCC(=O)N[C@@]([H])(CCCNC(=N)N)C(=O)NCC(=O)N[C@@]([H])(C(C)C)C(=O)N[C@@]([H])(CCCCN)C(=O)N[C@@]([H])(CCCNC(=N)N)C(=O)4; bioactivity: Cytotoxicity; structure evidence: Mass spectrometry [doi:10.1038/s41586-025-08723-7]

Enzyme order: lrcA->lrcB1B2->lrcC (for Lariocidin), lrcA->lrcB1B2->lrcC->lrcF (for Lariocidin B) => Lariocidin; Lariocidin B [doi:10.1038/s41586-025-08723-7]

References: doi:10.1038/s41586-025-08723-7, doi:10.1021/acsinfecdis.5c00885